Relations of Homo sapiens SNORD78 in Comparative Toxicogenomics Database, through Pathway Commons

SNORD78 is affected by (-)-epigallocatechin 3-gallate [PMID 22079256]; 17beta-estradiol [PMID 31614463]; bisphenol A [PMID 29275510]; potassium chromate [PMID 22079256]; valproic acid [PMID 29154799].